KDM1A
Type: protein
Organism: Homo sapiens
Identifier: O60341
Protein name: Lysine-specific histone demethylase 1A

Targets:
- KDM1A down-regulates Epigenetic_regulation (phenotype) (indirect). PMID 28720390
- KDM1A is a component of BHC complex (complex). PMID 15325272
- KDM1A is a component of CoREST-HDAC complex (complex). PMID 11171972
- KDM1A up-regulates the activity of H3-3A by demethylation at Lys5. PMID 15620353
- KDM1A up-regulates the activity of H3-4 by demethylation at Lys5. PMID 15620353
- KDM1A up-regulates the activity of H3C1 by demethylation at Lys5. PMID 15620353
- KDM1A up-regulates the activity of Histone H3 (protein family) by demethylation. PMID 15620353